XB-ART-34948:Defining synphenotype groups in Xenopus tropicalis by use of antisense morpholino oligonucleotides. (GO:0003674 set)
GO-CAM causal activity model. Organism: Xenopus tropicalis, Xenopus laevis.
Gene products: XB-GENE-17340023, acbd6, ahnak, cers2, dctn2, dmd.1, dmd.2, dync2h1, ext1, fzd8, hcfc1r1, inhbb, kdm2a, mau2, nipbl, nodal1, pard6b, rad51, rb1, rbl2, smad2.S, smad4, smad7, spice1, sugt1, tbx3, timm29, tmem70, tp53, trmt61a, ubn2, ywhab, ywhae, ywhah, ywhaq, zfp160

Activities:
1. activity of inhbb [morpholino experiment: PMID 17112317]
   is causally upstream of or within axis elongation [morpholino experiment: PMID 17112317]
2. activity of cers2 [morpholino experiment: PMID 17112317]
   is causally upstream of or within axis elongation [morpholino experiment: PMID 17112317]
3. activity of ywhab [morpholino experiment: PMID 17112317]
   is causally upstream of or within axis elongation [morpholino experiment: PMID 17112317]
4. activity of ywhae [morpholino experiment: PMID 17112317]
   is causally upstream of or within axis elongation [morpholino experiment: PMID 17112317]
5. activity of ywhah [morpholino experiment: PMID 17112317]
   is causally upstream of or within axis elongation [morpholino experiment: PMID 17112317]
6. activity of ywhaq [morpholino experiment: PMID 17112317]
   is causally upstream of or within axis elongation [morpholino experiment: PMID 17112317]
7. activity of hcfc1r1 [morpholino experiment: PMID 17112317]
   is causally upstream of or within axis elongation [morpholino experiment: PMID 17112317]
8. activity of tmem70 [morpholino experiment: PMID 17112317]
   is causally upstream of or within axis elongation [morpholino experiment: PMID 17112317]
9. activity of ubn2 [morpholino experiment, no data found: PMID 17112317]
   is causally upstream of or within axis elongation [morpholino experiment: PMID 17112317]
10. activity of acbd6 [morpholino experiment, no data found: PMID 17112317]
   is causally upstream of or within axis elongation [morpholino experiment: PMID 17112317]
11. activity of nodal1 [morpholino experiment, no data found: PMID 17112317]
   is causally upstream of or within axis elongation [morpholino experiment: PMID 17112317]
12. activity of pard6b [morpholino experiment, no data found: PMID 17112317]
   is causally upstream of or within axis elongation [morpholino experiment: PMID 17112317]
13. activity of rad51 [morpholino experiment, no data found: PMID 17112317]
   is causally upstream of or within axis elongation [morpholino experiment: PMID 17112317]
14. activity of rb1 [morpholino experiment, no data found: PMID 17112317]
   is causally upstream of or within axis elongation [morpholino experiment: PMID 17112317]
15. activity of smad4 [morpholino experiment, no data found: PMID 17112317]
   is causally upstream of or within axis elongation [morpholino experiment: PMID 17112317]
16. activity of tbx3 [morpholino experiment, no data found: PMID 17112317]
   is causally upstream of or within axis elongation [morpholino experiment: PMID 17112317]
17. activity of fzd8 [morpholino experiment, no data found: PMID 17112317]
   is causally upstream of or within axis elongation [morpholino experiment: PMID 17112317]
18. activity of dync2h1 [morpholino experiment, no data found: PMID 17112317]
   is causally upstream of or within axis elongation [morpholino experiment: PMID 17112317]
19. activity of ext1 [morpholino experiment: PMID 17112317]
   is causally upstream of or within axis elongation [morpholino experiment: PMID 17112317]
20. activity of nipbl [morpholino experiment: PMID 17112317]
   is causally upstream of or within axis elongation [morpholino experiment: PMID 17112317]
21. activity of dmd.2 [morpholino experiment: PMID 17112317]
   is causally upstream of or within axis elongation [morpholino experiment: PMID 17112317]
22. activity of dmd.1 [morpholino experiment: PMID 17112317]
   is causally upstream of or within axis elongation [morpholino experiment: PMID 17112317]
23. activity of zfp160 [morpholino experiment: PMID 17112317]
   is causally upstream of or within axis elongation [morpholino experiment: PMID 17112317]
24. activity of dctn2 [morpholino experiment: PMID 17112317]
   is causally upstream of or within axis elongation [morpholino experiment: PMID 17112317]
25. activity of spice1 [morpholino experiment: PMID 17112317]
   is causally upstream of or within axis elongation [morpholino experiment: PMID 17112317]
26. activity of mau2 [morpholino experiment: PMID 17112317]
   is causally upstream of or within axis elongation [morpholino experiment: PMID 17112317]
27. activity of timm29 [morpholino experiment: PMID 17112317]
   is causally upstream of or within axis elongation [morpholino experiment: PMID 17112317]
28. activity of kdm2a [morpholino experiment: PMID 17112317]
   is causally upstream of or within axis elongation [morpholino experiment: PMID 17112317]
29. activity of smad7 [morpholino experiment: PMID 17112317]
   is causally upstream of or within axis elongation [morpholino experiment: PMID 17112317]
30. activity of rbl2 [morpholino experiment: PMID 17112317]
   is causally upstream of or within axis elongation [morpholino experiment: PMID 17112317]
31. activity of trmt61a [morpholino experiment: PMID 17112317]
   is causally upstream of or within axis elongation [morpholino experiment: PMID 17112317]
32. activity of tp53 [morpholino experiment: PMID 17112317]
   is causally upstream of or within axis elongation [morpholino experiment: PMID 17112317]
33. activity of ahnak [morpholino experiment: PMID 17112317]
   is causally upstream of or within axis elongation [morpholino experiment: PMID 17112317]
34. activity of XB-GENE-17340023 [morpholino experiment: PMID 17112317]
   is causally upstream of or within axis elongation [morpholino experiment: PMID 17112317]
35. activity of smad2.S [morpholino experiment: PMID 17112317]
   is causally upstream of or within axis elongation [morpholino experiment: PMID 17112317]
36. activity of sugt1 [morpholino experiment: PMID 17112317]
   is causally upstream of or within axis elongation [morpholino experiment: PMID 17112317]